3,6-anhydro-alpha-L-galactopyranose degradation (MetaCyc pathway; reactions matched in BKMS-react)

- 2-deoxy-D-gluconate 3-dehydrogenase (EC 1.1.1.125); 2-dehydro-3-deoxy-D-gluconate 5-dehydrogenase (EC 1.1.1.127) [Escherichia coli K-12 kduD; Bacillus subtilis subsp. subtilis str. 168 kduD]: 2-dehydro-3-deoxy-D-gluconate + NAD+ = (4S)-4,6-dihydroxy-2,5-dioxohexanoate + NADH + H+
   note: natural substrates
   ids: KEGG R01542; MetaCyc 1.1.1.127-RXN; BRENDA BR29193
- 2-dehydro-3-deoxyglucono/galactono-kinase (EC 2.7.1.178); 2-dehydro-3-deoxygluconokinase (EC 2.7.1.45) [Escherichia coli K-12 kdgK; Bacillus subtilis subsp. subtilis str. 168 kdgK]; dehydrogluconokinase (EC 2.7.1.13): ATP + 2-dehydro-3-deoxy-D-gluconate = ADP + 2-dehydro-3-deoxy-6-phospho-D-gluconate
   note: natural substrates
   ids: KEGG R01541; MetaCyc DEOXYGLUCONOKIN-RXN; SABIO-RK 1705; BRENDA BR47415
- no enzyme assigned: 3,6-anhydro-alpha-L-galactopyranose = 3,6-anhydro-L-galactofuranose
   note: natural substrates
   ids: MetaCyc RXN-15999
- 2-dehydro-3-deoxy-phosphogluconate aldolase (EC 4.1.2.14) [Escherichia coli K-12 eda; Bacillus subtilis subsp. subtilis str. 168 kdgA]; 2-dehydro-3-deoxyglucarate aldolase (EC 4.1.2.20) [Escherichia coli K-12 garL]; 2-dehydro-3-deoxy-D-gluconate aldolase (EC 4.1.2.51) [Escherichia coli K-12 yagE]; 2-dehydro-3-deoxy-phosphogluconate/2-dehydro-3-deoxy-6-phosphogalactonate aldolase (EC 4.1.2.55): 2-dehydro-3-deoxy-6-phospho-D-gluconate = pyruvate + D-glyceraldehyde 3-phosphate
   note: natural substrates
   ids: KEGG R05605; MetaCyc KDPGALDOL-RXN; BRENDA BR345,BS416125
- no enzyme assigned: 3,6-anhydro-L-galactofuranose + H2O + NADP+ = 3,6-anhydro-L-galactonate + NADPH + H+
   note: natural substrates
   ids: MetaCyc RXN-15892
- no enzyme assigned: 3,6-anhydro-L-galactofuranose + H2O + NAD+ = 3,6-anhydro-L-galactonate + NADH + H+
   note: natural substrates
   ids: MetaCyc RXN-15892_WOP
- 3,6-anhydro-L-galactonate cycloisomerase (EC 5.5.1.25): 3,6-anhydro-L-galactonate = 2-dehydro-3-deoxy-L-galactonate
   note: natural substrates
   ids: MetaCyc RXN-15893; BRENDA BR51199
- 2-dehydro-3-deoxy-L-galactonate 5-dehydrogenase (EC 1.1.1.389): 2-dehydro-3-deoxy-L-galactonate + NAD+ = 3-deoxy-D-glycero-2,5-hexodiulosonate + NADH + H+
   note: natural substrates
   ids: MetaCyc RXN-16964; BRENDA BR51480
Gene names in square brackets are Swiss-Prot proteins with that EC number.